Causal activity model. Organism: Saccharomyces cerevisiae S288C.

1. activity of YJL028W [GO_REF:0000015]
   occurs in: cellular_component [GO_REF:0000015]
   part of: biological_process [GO_REF:0000015]

Gene products: YJL028W

Model: enabled by YJL028W Scer